MNXR115810: D-octopine dehydrogenase

Reaction: D-octopine (MNXM1368994) + Acceptor (MNXM8975) + H2O (WATER) = pyruvate (MNXM23) + a reduced two electron carrier (MNXM36) + L-arginine (MNXM739527)
Not balanced or not checked.
Compounds:
- D-octopine (MNXM1368994; chebi:57520), C9H18N4O4, charge 0, SMILES C[C@@H]([NH2+][C@@H](CCCNC(N)=[NH2+])C(=O)[O-])C(=O)[O-]
- Acceptor (MNXM8975; keggC:C00028)
- H2O (WATER; mnx:WATER), H2O, charge 0, SMILES [H]O[H]
- pyruvate (MNXM23; chebi:15361), C3H3O3, charge -1, SMILES CC(=O)C(=O)[O-]
- a reduced two electron carrier (MNXM36; metacycM:Donor-H2), H4*, charge 0, SMILES [H][*]([H])([H])[H]
- L-arginine (MNXM739527; chebi:32682), C6H15N4O2, charge 1, SMILES NC(=[NH2+])NCCC[C@H]([NH3+])C(=O)[O-]
EC numbers: 1.5; 1.5.1.11 (D-octopine dehydrogenase)

The same reaction in each source database:
- MetaCyc D-OCTOPINE-DEHYDROGENASE-RXN (D-octopine dehydrogenase; D-octopine synthase): H2O + an oxidized electron carrier + D-octopine => a reduced two electron carrier + pyruvate + L-arginine
- ModelSEED rxn19376 (D-octopine dehydrogenase; D-OCTOPINE-DEHYDROGENASE-RXN.c; D-octopine synthase): H2O + Octopine + Acceptor = Pyruvate + L-Arginine + Donor-H2
- ModelSEED rxn19377 (D-octopine dehydrogenase; D-OCTOPINE-DEHYDROGENASE-RXN.e; D-octopine synthase): H2O + Octopine + Acceptor = Pyruvate + L-Arginine + Donor-H2
